Characterised fungal biosynthetic genes: rugulosin A (FunBGCs)

Organism: Talaromyces sp. YE3016

Genes, in cluster order
- rugG (QZS37287.1; 515 aa, +): cytochrome P450 monooxygenase RugG

References: PMID 34432466